Organism: Homo sapiens

Ligands in cell-cell communication lists:
1. NMB (Neuromedin-B): listed by Baccin 2019 (via LIANA), CellChatDB (via LIANA), CellChatDB v2, CellPhoneDB v5, CellTalkDB, Cellinker (via LIANA), ConnectomeDB2025, EMBRACE (via LIANA), Guide to Pharmacology (via LIANA), HPMR (via LIANA), ICELLNET v2, LIANA consensus, LRdb, NeuronChatDB, NicheNet v1, NicheNet v2, OmniPath ligrecextra, Pavlicev 2017, Qiao 2014, Ramilowski 2015, connectomeDB2020, iTALK; GPR signalling; secreted signaling; KEGG: hsa04080; Signaling by Neuromedin; ligand-receptor; Neuropeptide; secreted ligand; literature supported; stimulation; PMID 1655761, 10544247, 15169928, 10454496, 7838118, 8253343, 8392057, 25976083, 21729729, 11313903, 18055507
2. GRP (Gastrin-releasing peptide): listed by Baccin 2019 (via LIANA), CellChatDB v2, CellPhoneDB v5, CellTalkDB, ConnectomeDB2025, EMBRACE (via LIANA), ICELLNET v2, LIANA consensus, LRdb, NicheNet v1, NicheNet v2, OmniPath ligrecextra, Ramilowski 2015, connectomeDB2020, iTALK; GRP signalling; secreted signaling; Signaling by Gastrin; ligand-receptor; secreted ligand; literature supported; PMID 25209280, 29133874, 10545285
3. (-)-Morphine: listed by MetaLinksDB; metabolite binding; score 495
4. 2-Arachidonyl Glycerol ether: listed by MetaLinksDB; metabolite binding; score 205
5. AGT (Angiotensinogen): listed by NicheNet v1; predicted
6. ANXA1 (Annexin A1): listed by NicheNet v1; predicted
7. APP (Amyloid-beta precursor protein): listed by NicheNet v1; predicted
8. AVP (Vasopressin-neurophysin 2-copeptin): listed by NicheNet v1; predicted
9. Acetaldehyde: listed by MetaLinksDB; metabolite binding; score 322
10. Acetylcholine: listed by MetaLinksDB; metabolite activation; score 921
11. Adenosine: listed by MetaLinksDB; metabolite binding; score 237
12. Alfentanil: listed by MetaLinksDB; metabolite binding; score 273
13. Amitriptyline: listed by MetaLinksDB; metabolite binding; score 286
14. Amoxapine: listed by MetaLinksDB; metabolite binding; score 214
15. Amphetamine: listed by MetaLinksDB; metabolite binding; score 275
16. Anandamide: listed by MetaLinksDB; metabolite binding; score 305
17. CCK (Cholecystokinin): listed by NicheNet v1; predicted
18. Carvedilol: listed by MetaLinksDB; metabolite binding; score 274
19. Chlorpromazine: listed by MetaLinksDB; metabolite binding; score 267
20. Ciprofloxacin: listed by MetaLinksDB; metabolite binding; score 282
21. Clenbuterol: listed by MetaLinksDB; metabolite binding; score 276
22. Cyclohexylamine: listed by MetaLinksDB; metabolite binding; score 307
23. D-Mannose: listed by MetaLinksDB; metabolite binding; score 322
24. Desipramine: listed by MetaLinksDB; metabolite binding; score 280
25. Dopamine: listed by MetaLinksDB; metabolite binding; score 274
26. EDN1 (Endothelin-1): listed by NicheNet v1; predicted
27. EDN2 (Endothelin-2): listed by NicheNet v1; predicted
28. EDN3 (Endothelin-3): listed by NicheNet v1; predicted
29. F2 (Prothrombin): listed by NicheNet v1; predicted
30. GAST (Gastrin): listed by NicheNet v1; predicted
31. GCG (Pro-glucagon): listed by NicheNet v1; predicted
32. GHRL (Appetite-regulating hormone): listed by NicheNet v1; predicted
33. GNRH1 (Progonadoliberin-1): listed by NicheNet v1; predicted
34. Glycine: listed by MetaLinksDB; metabolite binding; score 283
35. HCRT (Hypocretin neuropeptide precursor): listed by NicheNet v1; predicted
36. Histamine: listed by MetaLinksDB; metabolite binding; score 935; metabolite activation
37. KISS1 (Metastasis-suppressor KiSS-1): listed by NicheNet v1; predicted
38. KNG1 (Kininogen-1): listed by NicheNet v1; predicted
39. NMS (Neuromedin-S): listed by NicheNet v1; predicted
40. NMU (Neuromedin-U): listed by NicheNet v1; predicted
41. NPFF (Pro-FMRFamide-related neuropeptide FF): listed by NicheNet v1; predicted
42. NPS (Neuropeptide S): listed by NicheNet v1; predicted
43. NTS (Neurotensin/neuromedin N): listed by NicheNet v1; predicted
44. Norepinephrine: listed by MetaLinksDB; metabolite binding; score 922
45. Nortriptyline: listed by MetaLinksDB; metabolite binding; score 286
46. OXT (Oxytocin-neurophysin 1 proprotein): listed by NicheNet v1; predicted
47. Oxymetazoline: listed by MetaLinksDB; metabolite binding; score 270
48. PA(16:0/16:0): listed by MetaLinksDB; metabolite binding; score 322
49. PE(16:0/16:0): listed by MetaLinksDB; metabolite binding; score 322
50. PMCH (Pro-MCH): listed by NicheNet v1; predicted
51. PROK1 (Prokineticin-1): listed by NicheNet v1; predicted
52. PROK2 (Prokineticin-2): listed by NicheNet v1; predicted
53. Palmitic acid: listed by MetaLinksDB; metabolite binding; score 945; metabolite activation
54. Polyoxyethylene 40 monostearate: listed by MetaLinksDB; metabolite binding; score 339
55. Prazosin: listed by MetaLinksDB; metabolite binding; score 366
56. Prostaglandin E1: listed by MetaLinksDB; metabolite binding; score 271
57. Prostaglandin E2: listed by MetaLinksDB; metabolite binding; score 928
58. QRFP (Orexigenic neuropeptide QRFP): listed by NicheNet v1; predicted
59. Retinal: listed by MetaLinksDB; metabolite binding; score 322
60. SAA1 (Serum amyloid A-1 protein): listed by NicheNet v1; predicted
61. Serotonin: listed by MetaLinksDB; metabolite binding; score 928
62. TAC1 (Protachykinin-1): listed by NicheNet v1; predicted
63. TAC3 (Tachykinin-3): listed by NicheNet v1; predicted
64. TRH (Pro-thyrotropin-releasing hormone): listed by NicheNet v1; predicted
65. Tamsulosin: listed by MetaLinksDB; metabolite binding; score 325
66. Thioproperazine: listed by MetaLinksDB; metabolite binding; score 275
67. Thromboxane A2: listed by MetaLinksDB; metabolite inhibition; score 921
68. Thymidine: listed by MetaLinksDB; metabolite binding; score 205
69. Trazodone: listed by MetaLinksDB; metabolite binding; score 209
70. Trehalose: listed by MetaLinksDB; metabolite binding; score 322
71. UTS2 (Urotensin-2): listed by NicheNet v1; predicted
72. UTS2B (Urotensin-2B): listed by NicheNet v1; predicted
73. Uridine 5'-diphosphate: listed by MetaLinksDB; metabolite binding; score 917
74. Valsartan: listed by MetaLinksDB; metabolite binding; score 417; metabolite activation
75. XCL1 (Lymphotactin): listed by NicheNet v1; predicted
76. XCL2 (Cytokine SCM-1 beta): listed by NicheNet v1; predicted
77. beta-Ionone: listed by MetaLinksDB; metabolite binding; score 322

Receptor: NMBR
Protein name: Neuromedin-B receptor